AMP biosynthesis via de novo pathway in Bordetella parapertussis (strain 12822 / ATCC BAA-587 / NCTC 13253)

Class: Purine metabolism

Sub-pathway: AMP from IMP
Step 1 of 2: Adenylosuccinate synthetase, gene purA (BPP2844), UniProt Q7W6Q7, EC 6.3.4.4
  IMP + L-aspartate + GTP = N(6)-(1,2-dicarboxyethyl)-AMP + GDP + phosphate + 2 H(+) [RHEA:15753]
  Cofactors: Mg(2+)
  Location: Cytoplasm
  Evidence for the pathway: by sequence model
